MNXR155283: CDP-choline: diacylglycerol choline phosphotransferase (18:0/14:0)

Reaction: 1,2-Diacyl-sn-glycerol(18:0/14:0) + CDP-choline = Phosphatidylcholine(18:0/14:0) + CMP
Not balanced or not checked.
Compounds:
- 1,2-Diacyl-sn-glycerol(18:0/14:0) (MNXM1091532; biggM:12dgr180140)
- CDP-choline (MNXM1103046; chebi:58779), C14H25N4O11P2, charge -1, SMILES C[N+](C)(C)CCOP(=O)([O-])OP(=O)([O-])OC[C@H]1O[C@@H](N2C=CC(N)=NC2=O)[C@H](O)[C@@H]1O
- Phosphatidylcholine(18:0/14:0) (MNXM1093748; biggM:pc180140)
- CMP (MNXM1103302; chebi:60377), C9H12N3O8P, charge -2, SMILES NC1=NC(=O)N([C@@H]2O[C@H](COP(=O)([O-])[O-])[C@@H](O)[C@H]2O)C=C1

The same reaction in each source database:
- BiGG CHOPT_STC_MYRS_c (CDP-choline: diacylglycerol choline phosphotransferase (18:0/14:0)): CMP C9H12N3O8P + H+ + Phosphatidylcholine(18:0/14:0) = CDPcholine C14H25N4O11P2 + 1,2-Diacyl-sn-glycerol(18:0/14:0)
